geranyllinalool synthase
EC 4.2.3.144
Class: Lyases > Carbon-oxygen lyases > Acting on phosphates
Systematic name: geranylgeranyl-diphosphate diphosphate-lyase [(E,E)-geranyllinalool-forming]
Also called: TPS04/GES; GES

## Reaction
geranylgeranyl diphosphate + H2O = (6E,10E)-geranyllinalool + diphosphate

## Reactions in KEGG
Geranylgeranyl diphosphate + H2O <=> (E,E)-Geranyllinalool + Diphosphate (R10533)

## Substrates
geranylgeranyl diphosphate; H2O

## Products
(6E,10E)-geranyllinalool; diphosphate

## Pathways
Diterpenoid biosynthesis (map00904)
Biosynthesis of secondary metabolites (map01110)

## Comment
The enzyme is a component of the herbivore-induced indirect defense system. The product, (E,E)-geranyllinalool, is a precursor to the volatile compound 4,8,12-trimethyl-1,3,7,11-tridecatetraene (TMTT), which is released by many plants in response to damage.

## Orthologs
geranyllinalool synthase (TPS04, GES, K17982): Arabidopsis TPS04

## History
EC 4.2.3.144 created 2013

## References
Herde M et al. Identification and regulation of TPS04/GES, an Arabidopsis geranyllinalool synthase catalyzing the first step in the formation of the insect-induced volatile C16-homoterpene TMTT. Plant Cell 20:1152-68 (2008) PMID:18398052
Attaran E et al. Pseudomonas syringae elicits emission of the terpenoid (E,E)-4,8,12-trimethyl-1,3,7,11-tridecatetraene in Arabidopsis leaves via jasmonate signaling and expression of the terpene synthase TPS4. Mol Plant Microbe Interact 21:1482-97 (2008) PMID:18842097
